MNXR165348: glycosylceramidase

Reaction: a flavanol (MNXM1096805) + D-glucose (MNXM1364061) = a flavonol-3-O-beta-D-glucoside (MNXM728227) + H2O (WATER)
Not balanced or not checked.
Compounds:
- a flavanol (MNXM1096805; metacycM:Flavanols)
- D-glucose (MNXM1364061; chebi:4167), C6H12O6, charge 0, SMILES OC[C@H]1OC(O)[C@H](O)[C@@H](O)[C@@H]1O
- a flavonol-3-O-beta-D-glucoside (MNXM728227; metacycM:Flavonol-3-O-B-D-Glucosides), C21H11O8*9, charge 0, SMILES [*]C1=C([*])C([*])=C(C2=C(O[C@@H]3O[C@H](CO)[C@@H](O)[C@H](O)[C@H]3O)C(=O)C3=C([*])C([*])=C([*])C([*])=C3O2)C([*])=C1[*]
- H2O (WATER; mnx:WATER), H2O, charge 0, SMILES [H]O[H]
EC numbers: 3.2.1.62 (glycosylceramidase)

The same reaction in each source database:
- MetaCyc RXN66-586: a flavonol-3-O-beta-D-glucoside + H2O => a flavanol + D-glucopyranose
